Reaction: deamido-NAD(+) + L-glutamine + ATP + H2O = diphosphate + H(+) + AMP + L-glutamate + NAD(+)
Mass and charge balanced.

The same reaction in each source database:
- BiGG: AMP C10H12N5O7P + L-Glutamate + 2 H+ + Nicotinamide adenine dinucleotide + Diphosphate = ATP C10H12N5O13P3 + Deamino-NAD+ + L-Glutamine + H2O H2O
- BiGG: AMP C10H12N5O7P + L-Glutamate + H+ + Nicotinamide adenine dinucleotide + Diphosphate = ATP C10H12N5O13P3 + Deamino-NAD+ + L-Glutamine + H2O H2O
- KEGG: ATP + Deamino-NAD+ + L-Glutamine + H2O <=> AMP + Diphosphate + NAD+ + L-Glutamate
- MetaCyc: ATP + nicotinate adenine dinucleotide + L-glutamine + H2O => H+ + L-glutamate + AMP + diphosphate + NAD+
- Rhea: deamido-NAD(+) + L-glutamine + ATP + H2O = L-glutamate + AMP + diphosphate + NAD(+) + H(+)
- ModelSEED: H2O + ATP + L-Glutamine + Deamido-NAD = NAD + PPi + AMP + L-Glutamate + 2 H+

Names: Deamido-NAD+:L-glutamine amido-ligase (AMP-forming), chloroplast; Nicotinate-mononucleotide adenylyltransferase; deamido-NAD+:L-glutamine amido-ligase (AMP-forming); Deamido-NAD+:L-glutamine amido-ligase (AMP-forming); DPN synthetase; NAD synthase (glutamine-hydrolysing); NAD synthetase (glutamine-hydrolysing); NAD(+) synthase (glutamine-hydrolysing); NAD+ synthase (glutamine-hydrolysing); NAD-synthetase; R00257; desamidonicotinamide adenine dinucleotide amidotransferase; nad(+) synthase (glutamine-hydrolysing); nicotinamide adenine dinucleotide synthetase (glutamine); rxn469_p; NAD(+) synthase (glutamine-hydrolyzing)
EC numbers: 6.3.5.1 (NAD(+) synthase (glutamine-hydrolyzing))
Source identifiers: BiGG DNGALh, BiGG NADS2, KEGG R00257, MetaCyc NAD-SYNTH-GLN-RXN, Rhea 24384, ModelSEED rxn00190, ModelSEED rxn33083
MetaNetX MNXR190938
